TGFB3
Organism: Homo sapiens
Identifier: P10600
Protein name: Transforming growth factor beta-3 proprotein

Regulation collected from pathway and interaction resources:
1. HIF1A (Hypoxia-inducible factor 1-alpha) activates TGFB3 [ACSN, Wang; PMID 10403805, 10712429, 11566883, 11790723, 12080085, 12829734, 13130303, 15451019, 16887934, 1823643, 7539918, 8943284, 9159130, 9278421, 9746763]
2. TGFBR2 (TGF-beta receptor type-2) inhibits TGFB3 [BioGRID, CancerCellMap, CellCall, Cui2007, DIP, HINT, HPRD, InnateDB, IntAct, Lit-BM-17, NetPath, PhosphoPoint, SPIKE, Wang; PMID 11850637, 12729750, 11382746, 7878020, 18243111, 21423151, 7852346, 8106553, 15017149, 11157754, 9872992, 17145710]
3. TGFBR1 (TGF-beta receptor type-1) inhibits TGFB3 [CellCall, DIP, HINT, HPRD, InnateDB, Lit-BM-17, PhosphoPoint, Wang; PMID 10187774, 18243111, 21423151, 7852346, 11850637, 12060054, 12607775]
4. EMILIN1 (EMILIN-1) inhibits TGFB3 [ACSN, CellChatDB-cofactors; PMID 14557817, 16474430, 17934056, 20519943, 21900405, 2190045]
5. TGFB3 (Transforming growth factor beta-3 proprotein) activates TGFB3 [DIP, HINT, IntAct, Lit-BM-17, NetPath, SIGNOR; PMID 19073914, 38272035, 21423151, 11382746, 16885528]
6. THBS1 (Thrombospondin-1) activates TGFB3 [ACSN, CellChatDB-cofactors; PMID 21900405, 22943793, 8349738]
7. ACVRL1 (Activin receptor type-1-like) acts on TGFB3 [DIP, HPRD, PhosphoPoint, Wang; PMID 10187774]
8. ARNT+HIF1A complex acts on TGFB3 [SPIKE; PMID 15155569]
9. CCN2 (CCN family member 2) activates TGFB3 [HPRD, Wang; PMID 10457363]
10. FMOD (Fibromodulin) inhibits TGFB3 [CellChatDB-cofactors, HPRD; PMID 8093006]
11. TGFB2 (Transforming growth factor beta-2 proprotein) inhibits TGFB3 [HPRD, Wang; PMID 11157754]
12. Signalling regulators without a cited paper, each inhibits TGFB3: BAMBI, FKBP1A, SMAD2, SMAD3, TGFB1 [Wang]; DCN, INHBA, INHBB, INHBC, INHBE, LEFTY1, LEFTY2, LTBP1 [CellChatDB-cofactors, Wang]
13. Signalling regulators without a cited paper, each activates TGFB3: BMP2, EPAS1, FOS, JUN, LGALS9, NFKB1, PDPK1, RELA [Wang]; FST [CellChatDB-cofactors]
14. CREB1 (Cyclic AMP-responsive element-binding protein 1) induces transcription of TGFB3 [CytReg, ExTRI, NTNU.Curated, RegNetwork, TRED, DoRothEA confidence D; PMID 16891311, 21308733, 23206300, 28148567]
15. HIF1A (Hypoxia-inducible factor 1-alpha) activates (majority of sources) or inhibits TGFB3 [CytReg, ExTRI, KEGG, NTNU.Curated, PAZAR, RegNetwork, TFe, TRED, TRRUST, DoRothEA confidence A; PMID 10831118, 16611863]
16. ARNT (Aryl hydrocarbon receptor nuclear translocator) induces transcription of TGFB3 [KEGG-MEDICUS, PAZAR; PMID 15155569]
17. ARX (Homeobox protein ARX) induces transcription of TGFB3 [ExTRI, NTNU.Curated; PMID 22355284]
18. ATF2 (Cyclic AMP-dependent transcription factor ATF-2) induces transcription of TGFB3 [ExTRI, NTNU.Curated; PMID 16891311]
19. ESR2 (Estrogen receptor beta) induces transcription of TGFB3 [ExTRI, NTNU.Curated; PMID 12580758]
20. FOSL2 (Fos-related antigen 2) induces transcription of TGFB3 [CytReg, NTNU.Curated; PMID 20427335]
21. FOXE1 (Forkhead box protein E1) induces transcription of TGFB3 [SIGNOR; PMID 21177256]
22. JUN (Transcription factor Jun) induces transcription of TGFB3 [ExTRI, NTNU.Curated; PMID 16891311]
23. MYC (Myc proto-oncogene protein) induces transcription of TGFB3 [DoRothEA-A, HTRI, HTRIdb, RegNetwork, TRED, DoRothEA confidence A; PMID 12695333]
24. PRRX1 (Paired mesoderm homeobox protein 1) induces transcription of TGFB3 [CytReg; PMID 18296734]
25. SMAD3 (SMAD family member 3) induces transcription of TGFB3 [ExTRI, NTNU.Curated; PMID 16891311]
26. SNAI1 (Zinc finger protein SNAI1) induces transcription of TGFB3 [ExTRI, NTNU.Curated; PMID 18799618]
27. SNAI2 (Zinc finger protein SNAI2) induces transcription of TGFB3 [ExTRI, NTNU.Curated; PMID 18799618]
28. TFAP2A (Transcription factor AP-2-alpha) induces transcription of TGFB3 [ExTRI, NTNU.Curated, RegNetwork, TRED, DoRothEA confidence D; PMID 1754378]
29. hsa-miR-29b targets the mRNA of TGFB3 [miRTarBase; PMID 23354167]
30. Binding partners, no direction known: ITGAV [ELM, HINT; PMID 25383667, 31955848]

Intercellular roles and location: cell surface ligand, ecm, extracellular, intracellular, ligand, ligand regulator, secreted, transmembrane
NetPath pathways: Transforming growth factor beta (TGF-beta) receptor
SignaLink pathways: Receptor tyrosine kinase; TGF